An enzyme

Reaction
- (1) 3-dehydro-4-phospho-L-erythronate = glycerone phosphate + CO2
- (2) 3-dehydro-4-phospho-D-erythronate = glycerone phosphate + CO2

Reactions in KEGG
- 3-Dehydro-4-phospho-L-erythronate <=> Glycerone phosphate + CO2 (R11716)
- 3-Dehydro-4-phospho-D-erythronate <=> Glycerone phosphate + CO2 (R11717)

Substrates
- 3-dehydro-4-phospho-L-erythronate; 3-dehydro-4-phospho-D-erythronate

Products
- glycerone phosphate; CO2

Name of this enzyme: 3-dehydro-4-phosphotetronate decarboxylase
EC 4.1.1.104
Class: Lyases > Carbon-carbon lyases > Carboxy-lyases
Systematic name: 3-dehydro-4-phosphotetronate carboxy-lyase
Also called: otnC (gene name)

Comment
- The enzyme, characterized from bacteria, is involved in D-erythronate and L-threonate catabolism.

Orthologs
- 3-dehydro-4-phosphotetronate decarboxylase (otnC, K22130): E. coli ygbL

History
- EC 4.1.1.104 created 2017

References
- Zhang X et al. Assignment of function to a domain of unknown function: DUF1537 is a new kinase family in catabolic pathways for acid sugars. Proc Natl Acad Sci U S A 113:E4161-9 (2016) PMID:27402745
